# Idiopathic generalized epilepsies
KEGG disease H00808
Category: Nervous system disease

Idiopathic generalized epilepsies (EIG) are the most common types of epilepsy in childhood and adolescence. Based on the main seizure type and age at onset, four classic subsyndromes exist: childhood absence epilepsy, juvenile absence epilepsy, juvenile myoclonic epilepsy, and epilepsy with generalized tonic-clonic seizures alone. Although autosomal dominant inheritance occurs in rare families, clinical genetic data indicate that complex inheritance involving two or more genes is likely in the majority of families.

## Genes
  (EIG6) CACNA1H (calcium voltage-gated channel subunit alpha1 H)
  (EIG8) CASR (calcium sensing receptor)
  (EIG9) CACNB4 (calcium voltage-gated channel auxiliary subunit beta 4)
  (EIG10) GABRD (gamma-aminobutyric acid type A receptor subunit delta)
  (EIG11) CLCN2 (chloride voltage-gated channel 2)
  (EIG12) SLC2A1 (solute carrier family 2 member 1)
  (EIG13) GABRA1 (gamma-aminobutyric acid type A receptor subunit alpha1)
  (EIG14) SLC12A5 (solute carrier family 12 member 5)
  (EIG15) RORB (RAR related orphan receptor B)
  (EIG16) KCNMA1 (potassium calcium-activated channel subfamily M alpha 1)
  (EIG18) HCN4 (hyperpolarization activated cyclic nucleotide gated potassium channel 4)
  (EIG19) USP25 (ubiquitin specific peptidase 25)

## Pathways
  Calcium signaling pathway (hsa04020)
  GABAergic synapse (hsa04727)
  Neuroactive ligand signaling (hsa04082)

## Networks
  Calcium signaling (nt06528)
  Efferocytosis (nt06535)
  Neuroactive ligand signaling (nt06544)

## Drugs
  Levetiracetam

## Subgroups
  Childhood absence epilepsy
  Juvenile absence epilepsy
  Juvenile myoclonic epilepsy
  Epilepsy with generalized tonic-clonic seizures alone

## Classification
  Human diseases in ICD-11 classification > 08 Diseases of the nervous system > Epilepsy or seizures > 8A61  Genetic or presumed genetic syndromes primarily expressed as epilepsy
  Pathway-based classification of diseases > Signal transduction > nt06528  Calcium signaling
  Pathway-based classification of diseases > Cellular process > nt06535  Efferocytosis
  Pathway-based classification of diseases > Cellular process > nt06544  Neuroactive ligand signaling

## Comment
  The International League Against Epilepsy (ILAE) Commission on Classification and Terminology has revised concepts, terminology, and approaches for classifying seizures and forms of epilepsy. Genetic, structural-metabolic, and unknown represent modified concepts to replace idiopathic, symptomatic, and cryptogenic.

## Cross-references
  ICD-11: 8A61
  MeSH: C562694
  OMIM: 600669 611942 612899 607682 613060 607628 614847 611136 616685 618357 618596 619521 621064

## References
  Marini C et al. Genetic architecture of idiopathic generalized epilepsy: clinical genetic analysis of 55 multiplex families. Epilepsia 45:467-78 (2004) PMID:15101828 [description, marker]
  Weber YG and Lerche H. Genetic mechanisms in idiopathic epilepsies. Dev Med Child Neurol 50:648-54 (2008) PMID:18754913 [description, gene, marker]
  Heron SE et al. Genetic variation of CACNA1H in idiopathic generalized epilepsy. Ann Neurol 55:595-6 (2004) PMID:15048902 [EIG6]
  Kapoor A et al. An idiopathic epilepsy syndrome linked to 3q13.3-q21 and missense mutations in the extracellular calcium sensing receptor gene. Ann Neurol 64:158-67 (2008) PMID:18756473 [EIG8]
  Escayg A et al. Coding and noncoding variation of the human calcium-channel beta4-subunit gene CACNB4 in patients with idiopathic generalized epilepsy and episodic ataxia. Am J Hum Genet 66:1531-9 (2000) PMID:10762541 [EIG9]
  Dibbens LM et al. GABRD encoding a protein for extra- or peri-synaptic GABAA receptors is a susceptibility locus for generalized epilepsies. Hum Mol Genet 13:1315-9 (2004) PMID:15115768 [EIG10]
  Haug K et al. Mutations in CLCN2 encoding a voltage-gated chloride channel are associated with idiopathic generalized epilepsies. Nat Genet 33:527-32 (2003) PMID:12612585 [EIG11]
  Arsov T et al. Glucose transporter 1 deficiency in the idiopathic generalized epilepsies. Ann Neurol 72:807-15 (2012) PMID:23280796 [EIG12]
  Lachance-Touchette P et al. Novel alpha1 and gamma2 GABAA receptor subunit mutations in families with idiopathic generalized epilepsy. Eur J Neurosci 34:237-49 (2011) PMID:21714819 [EIG13]
  Kahle KT et al. Genetically encoded impairment of neuronal KCC2 cotransporter function in human idiopathic generalized epilepsy. EMBO Rep 15:766-74 (2014) PMID:24928908 [EIG14]
  Rudolf G et al. Loss of function of the retinoid-related nuclear receptor (RORB) gene and epilepsy. Eur J Hum Genet 24:1761-1770 (2016) PMID:27352968 [EIG15]
  Li X et al. De novo BK channel variant causes epilepsy by affecting voltage gating but not Ca(2+) sensitivity. Eur J Hum Genet 26:220-229 (2018) PMID:29330545 [EIG16]
  Campostrini G et al. A Loss-of-Function HCN4 Mutation Associated With Familial Benign Myoclonic Epilepsy in Infancy Causes Increased Neuronal Excitability. Front Mol Neurosci 11:269 (2018) PMID:30127718 [EIG18]
  Fan CX et al. Heterozygous variants in USP25 cause genetic generalized epilepsy. Brain 147:3442-3457 (2024) PMID:38875478 [EIG19]
